Organism: Bacillus halodurans C-125
Source: RegPrecise 3
Regulator type: Transcription factor
Regulation mode: repressor
Size: 6 genes in 3 operons
Method: comparative genomics reconstruction; positions are relative to the first gene's start codon

Regulated operons:
Operon chiA
  Sites: ATATTTGTTATTACATTTAT at -92 (score 5.6); ATTTTAGTAGTAACTTTTAT at -68 (score 4.7); AATATTGTTACTACAAATAA at -44 (score 5.2)
  chiA (BH0916): Chitinase (EC 3.2.1.14)
Operon licH-ywbA-ywbB-ywbC
  Site: TGATTAGTAGTAACAAATAT at -74 (score 5.6)
  licH (BH0912): Cytoplasmic 6-phospho-beta-glucosidase (EC 3.2.1.86)
  ywbA (BH0911): PTS system, predicted N-acetylglucosamine oligosaccharide-specific IIC component (EC 2.7.1.69)
  ywbB (BH0910): PTS system, predicted N-acetylglucosamine oligosaccharide-specific IIA component (EC 2.7.1.69)
  ywbC (BH0909): PTS system, predicted predicted N-acetylglucosamine oligosaccharide-specific IIB component (EC 2.7.1.69)
Operon BH0913
  Sites: ATATTTGTTACTACTAATCA at -116 (score 5.6); TTAATTGTAGTTACTTATTT at -92 (score 4.8); TTATACGTAATGACAATTTT at -60 (score 4.6)
  BH0913: Predicted chitooligosaccharide deacetylase

Regulon: GamR regulon
Biological process: Glucosamine utilization
Effector: Glucosamine-6-phosphate
Regulator family: GntR/Others
Regulator locus tag: BH0914
Regulog: GamR - Bacillales
